STYXL1: pathway-derived functional interactions
Reactome functional interaction network. Organism: Homo sapiens.

STYXL1 is acted on by [expression control] ZBTB33.